Pyruvate fermentation to lactate in Lactococcus lactis subsp. cremoris (strain MG1363)

Class: Fermentation

Sub-pathway: (S)-lactate from pyruvate
Step 1 of 1: L-lactate dehydrogenase, gene ldh (llmg_0392), UniProt P0CI34, EC 1.1.1.27
  (S)-lactate + NAD(+) = pyruvate + NADH + H(+) [RHEA:23444]
  Regulation: Allosterically activated by fructose 1,6-bisphosphate (FBP).
  Location: Cytoplasm
  Evidence for the pathway: by sequence model
